A lipid-related gene of Danio rerio (LIPID MAPS Proteome Database).

EC Number: 1.1.1.-
Similarity: Belongs to the short-chain dehydrogenases/reductases (SDR) family. {ECO:0000305}.
Subcellular Location: Secreted {ECO:0000305}.
GO function: steroid dehydrogenase activity (ISS)
GO component: extracellular region (IEA)
Domains: Glucose/ribitol dehydrogenase; NAD(P)-binding domain; Short-chain dehydrogenase/reductase SDR; Short-chain dehydrogenase/reductase, conserved site

This is hsd11b1la, hydroxysteroid (11-beta) dehydrogenase 1-like a (Danio rerio).